Pathway figure: The TGFB signaling pathway by miRNAs to prevent aberrant scar formation and promote wound closure
Paper: Extracellular vesicle microRNA cargoes: candidates for diagnosis and targeted therapy of cutaneous wound healing. Mai Thi Le, et al. Ann Med. 2025 Jul 24;57(1). PMC12551403, F3
Candidate Homo sapiens genes, from OCR of the figure and alias matching: TGFBR1, TGFBR2, SMAD2, SMAD3, SIRT1, CCL1, SMAD4, SIRT7

Caption: Modulation of the TGF-β signaling pathway by miRNAs to prevent aberrant scar formation and promote wound closure. Overexpression of the TGF-β/SMAD signaling pathway in fibroblasts causes excessive α-SMA and collagen synthesis and deposition, and abnormal collagen fiber cross-linking, leading to hypertrophic scarring and fibrosis. To attenuate skin scars, miRNA-based therapeutic strategies targeting this dysregulated pathway in fibroblasts are proposed. These miRNAs prevent myofibroblast over-differentiation and excessive ECM deposition, which are key factors of scarring. However, while TGF-β is suggested to promote keratinocyte migration that supports epithelialization, its effects on keratinocyte proliferation are still conflicting. Given the dual role of TGF-β in the re-epithelialization phase, the application of these miRNAs as therapeutic agents at wound sites should be considered carefully to avoid converse effects. The black line indicates the activation, while the red line indicates the inhibition. The blue color indicates proteins being overexpressed, whereas the red color indicates proteins being downregulated at the wound site
